Pathway figure: Putative SUR1 molecular signaling pathways beyond cerebral edema in brain injury
Paper: Role of Sulfonylurea Receptor 1 and Glibenclamide in Traumatic Brain Injury: A Review of the Evidence. Ruchira M. Jha, et al. Int J Mol Sci. 2020 Jan;21(2):409. PMC7013742, F2
Candidate Homo sapiens genes, from OCR of the figure and alias matching: SP1, PATE1, NOS2, CCL2, GFAP, BAX, TLR4, TRPM4, PLG, TRPC3

Caption: Putative SUR1 molecular signaling pathways beyond cerebral edema in brain injury. (A) Some key Sur1 signaling pathways after brain injury. This schematic illustrates upstream regulators of Sur1 (Abcc8) transcription such as Hif1-α, SP1 and TNF-α. The precipitating injury (e.g., hypoxia, TBI, mechanical stimulus) is listed in green. Downstream consequences of inhibiting upregulated Sur1 (via glyburide/glibenclamide or genetic knockout) on three major categories (blood brain barrier integrity, neuroinflammation, and cell death) are shown in red. Specific references that have demonstrated these effects are listed contextually and categorized by disease model. (B) Neuroinflammation, Sur1-Trpm4, and nitric oxide synthase-2 (NOS2). This illustration shows effects of Sur1-Trpm4 activation on nitric oxide (NO) production in microglial cells (pathway in green). Toll like receptor-4 (TLR4) activation induces de novo upregulation and activation of Sur1-Trpm4. Resultant depolarization, decreases the inward driving force for Ca2+, yielding low-amplitude repetitive oscillations of Ca2+. This activates calcineurin (CN), which dephosphorylates cytoplasmic NFAT and allows nuclear translocation. Nuclear NFAT is a transcription factor that upregulates transcription of Nos2, and thereby increases expression of NOS2 and production of NO. Inhibition of Sur1-Trpm4 by glyburide (glibenclamide) shown in the red pathway, increases intracellular calcium which activates calmodulin dependent protein kinase-II (CAMKII). CAMKII phosphorylates CN thereby inactivating it and preventing dephosphorylation and nuclear translocation of NFAT. Thus, Nos2 transcription is inhibited and NO production reduced. (C) Blood–brain barrier integrity: Sur1-Trpm4 and matrix metalloproteinase-9. Tissue plasminogen activator (tPA) converts plasminogen to plasmin, resulting in the cleavage (at Arg41) of protease activated receptor 1 (PAR1). Activated PAR1, via G protein receptor signaling (GPCR), phospholipase C (PLC), phosphatidylinositol biphosphate (PIP2) and diacylglycerol (DAG) activates transient receptor potential channel-3 (TRPC3, red) facilitating calcium entry and phasic MMP-9 secretion. Sur1-Trpm4 activation (orange) causing Na+ influx and depolarization, results in negative feedback of TRPC3, thereby inhibiting Ca2+ influx. Inhibition via glyburide (glibenclamide) despite increasing the drive for Ca2+ influx, reduces phasic MMP-9 secretion via a yet to be determined mechanism. One potential hypothesis includes phosphorylated CAMKII mediated PAR1 desensitization and internalization. BAX = Bcl-associated X protein; BCL2 = b cell lymphoma 2; CAMKII = calmodulin dependent protein kinase-II; CCL-2 = chemokine (C-C motif) ligand 2; CN = calcineurin; DAG = diacylglycerol; EAE = experimental autoimmune encephalitis; GFAP = glial fibrillary acidic protein; GPCR = G protein coupled receptor; HIF-1α = hypoxia inducible factor- alpha; IBA-1 = ionized calcium binding adaptor molecule 1; IFN-γ = interferon gamma; LPS = lipopolysaccharide; MMP-9 = matrix metalloproteinase-9; NFAT = nuclear factor of activated T-cells; NO = nitric oxide; NOS2 = nitric oxide synthase-2; PAR1 = protease activated receptor 1; PIP2 = phosphatidylinositol 4,5 biphosphate; PLC = phospholipase C; ROCE = receptor operated calcium entry; SAH = subarachnoid hemorrhage; SCI = spinal cord injury; Sp1 = specificity protein 1; SUR1 = Sulfonylurea receptor 1; TBI = traumatic brain injury; TLR4 = toll like receptor 4; TNF-α = tissue necrosis factor alpha; tPA = tissue plasminogen activator; TRPC3 = short transient receptor potential channel-3; TRPM4 = transient receptor potential melastatin 4; ZO-1 = zona occludens 1.
